Organism: Mus musculus
Source: miRTarBase
Content: experimentally tested microRNA to target interactions; genes are those of the organism named

Weak evidence from HITS-CLIP, PMID 21258322 (33):
B4galnt2, Bach2, Cbln3, Cdnf, Cnnm3, Cybrd1, Ddhd2, Ercc6, Gnl3l, Ift56, Mapre1, Mdc1, Mga, Mtcl2, Nosip, Pfas, Pik3c2a, Rab11b, Ranbp3l, Rpl7l1, Sema4b, Sfxn2, Sgk3, Slc28a3, Slc35e2,
Smco1, Thap2, Tnfrsf10b, Trim27, Trim36, Wipf2, Zbtb44, Zfp830

Weak evidence from HITS-CLIP, PMID 23597149 (1):
Il17ra

Weak evidence from HITS-CLIP, PMID 25083871 (3):
- Fbxo43 (F-box protein 43)
- Dnase2a (deoxyribonuclease II alpha)
- Mrpl43 (mitochondrial ribosomal protein L43)

microRNA: mmu-miR-1946a
